A KEGG ortholog group

[Reactions catalysed]
  GDP-mannose + Dolichyl phosphate <=> GDP + Dolichyl phosphate D-mannose (R01009)

[Pathways]
  N-Glycan biosynthesis (map00510)
  Metabolic pathways (map01100)

[Diseases]
  Congenital disorders of glycosylation type I (H00118)
  Muscular dystrophy-dystroglycanopathy type C (H01959)
  Muscular dystrophy-dystroglycanopathy type B (H01960)

[Functional classification]
  Glycosyltransferase reactions [br08203.html] > Mannosyltransferase reactions

This ortholog is dolichol-phosphate mannosyltransferase subunit 3.
KEGG ortholog K09659
Symbol: DPM3

[Genes in model organisms]
  Homo sapiens (human): DPM3
  Mus musculus (house mouse): Dpm3
  Drosophila melanogaster (fruit fly): Dpm3
  Caenorhabditis elegans (nematode): dpm-3
  Arabidopsis thaliana (thale cress): DPMS3
  Rattus norvegicus (rat): Dpm3
  Danio rerio (zebrafish): dpm3
  Schizosaccharomyces pombe (fission yeast): dpm3
  Oryza sativa japonica (Japanese rice): 9272161

[References]
  Maeda Y et al. Human dolichol-phosphate-mannose synthase consists of three subunits, DPM1, DPM2 and DPM3. EMBO J 19:2475-82 (2000) PMID:10835346
